Type: protein
Organism: Homo sapiens

Targets:
- [this protein] up-regulates GABARAP by binding. PMID 22421968
- [this protein] up-regulates GABARAPL2 by binding. PMID 22421968
- [this protein] up-regulates MAP1LC3A by binding. PMID 22421968
- [this protein] up-regulates MAP1LC3B by binding. PMID 22421968
- [this protein] up-regulates MAP1LC3C by binding. PMID 22421968

Regulator: TP53INP1
Identifier: Q96A56
Protein name: Tumor protein p53-inducible nuclear protein 1